Pathway figure: Major therapeutic targets for inhibition of donor-reactive memory T cell responses
Paper: Heterogeneity within T Cell Memory: Implications for Transplant Tolerance. Scott M. Krummey, et al. Front Immunol. 2012;3:36. PMC3342058, F2
Possible Homo sapiens genes, matched automatically to the figure's text: CD52, CD27, CD70, CD28, CD80, MTOR, CD86, ICOS

Caption: Major therapeutic targets for inhibition of donor-reactive memory T cell responses. Transplantation therapeutics have been developed that target memory T cell costimulation pathways, intracellular signaling pathways, and trafficking molecules. Alemtuzumab, anti-CD52 monoclonal antibody. Alefacept, LFA-3 Ig fusion protein. Belatacept, high-affinity CTLA-4 Ig fusion protein. Anti-OX40L mAb, anti-OX40 ligand monoclonal antibody. Efalizumab, anti-LFA-1 monoclonal antibody. Natalizumab, anti-VLA-4 monoclonal antibody. Sirolimus, Mammalian Target of Rapamycin (mTOR) pathway inhibitor. Tacrolimus, Calcineurin A (CnA)-NFAT pathway inhibitor. Oxelumab, anti-OX40 monoclonal antibody. Bortezomib, protease inhibitor. Gray box, FDA approved therapeutic. Blue box, experimental therapeutic under clinical development.
